IMP biosynthesis via de novo pathway in Erwinia tasmaniensis (strain DSM 17950 / CFBP 7177 / CIP 109463 / NCPPB 4357 / Et1/99)

Class: Purine metabolism

Sub-pathway: 5-amino-1-(5-phospho-D-ribosyl)imidazole-4-carboxamide from 5-amino-1-(5-phospho-D-ribosyl)imidazole-4-carboxylate
Step 1 of 2: Phosphoribosylaminoimidazole-succinocarboxamide synthase, gene purC (ETA_10680), UniProt B2VE61, EC 6.3.2.6
  5-amino-1-(5-phospho-D-ribosyl)imidazole-4-carboxylate + L-aspartate + ATP = (2S)-2-[5-amino-1-(5-phospho-beta-D-ribosyl)imidazole-4-carboxamido]succinate + ADP + phosphate + 2 H(+) [RHEA:22628]
  Evidence for the pathway: by sequence model

Sub-pathway: 5-formamido-1-(5-phospho-D-ribosyl)imidazole-4-carboxamide from 5-amino-1-(5-phospho-D-ribosyl)imidazole-4-carboxamide (10-formyl THF route)
Step 1 of 1: Bifunctional purine biosynthesis protein PurH, gene purH (ETA_01800), UniProt B2VG81, EC 2.1.2.3, 3.5.4.10
  (6R)-10-formyltetrahydrofolate + 5-amino-1-(5-phospho-beta-D-ribosyl)imidazole-4-carboxamide = 5-formamido-1-(5-phospho-D-ribosyl)imidazole-4-carboxamide + (6S)-5,6,7,8-tetrahydrofolate [RHEA:22192]
  IMP + H2O = 5-formamido-1-(5-phospho-D-ribosyl)imidazole-4-carboxamide [RHEA:18445]
  Evidence for the pathway: by sequence model

Sub-pathway: IMP from 5-formamido-1-(5-phospho-D-ribosyl)imidazole-4-carboxamide
Step 1 of 1: Bifunctional purine biosynthesis protein PurH, gene purH (ETA_01800), UniProt B2VG81, EC 2.1.2.3, 3.5.4.10
  (6R)-10-formyltetrahydrofolate + 5-amino-1-(5-phospho-beta-D-ribosyl)imidazole-4-carboxamide = 5-formamido-1-(5-phospho-D-ribosyl)imidazole-4-carboxamide + (6S)-5,6,7,8-tetrahydrofolate [RHEA:22192]
  IMP + H2O = 5-formamido-1-(5-phospho-D-ribosyl)imidazole-4-carboxamide [RHEA:18445]
  Evidence for the pathway: by sequence model

Sub-pathway: N(2)-formyl-N(1)-(5-phospho-D-ribosyl)glycinamide from N(1)-(5-phospho-D-ribosyl)glycinamide (formate route)
Step 1 of 1: Formate-dependent phosphoribosylglycinamide formyltransferase, gene purT (ETA_14990), UniProt B2VJA4, EC 6.3.1.21
  N(1)-(5-phospho-beta-D-ribosyl)glycinamide + formate + ATP => N(2)-formyl-N(1)-(5-phospho-beta-D-ribosyl)glycinamide + ADP + phosphate + H(+) [RHEA:24829]
  Function: Involved in the de novo purine biosynthesis. Catalyzes the transfer of formate to 5-phospho-ribosyl-glycinamide (GAR), producing 5-phospho-ribosyl-N-formylglycinamide (FGAR). Formate is provided by PurU via hydrolysis of 10-formyl-tetrahydrofolate.
  Evidence for the pathway: by sequence model

Sub-pathway: 5-amino-1-(5-phospho-D-ribosyl)imidazole from N(2)-formyl-N(1)-(5-phospho-D-ribosyl)glycinamide
Step 2 of 2: Phosphoribosylformylglycinamidine cyclo-ligase, gene purM (ETA_10560), UniProt B2VE71, EC 6.3.3.1
  2-formamido-N(1)-(5-O-phospho-beta-D-ribosyl)acetamidine + ATP = 5-amino-1-(5-phospho-beta-D-ribosyl)imidazole + ADP + phosphate + H(+) [RHEA:23032]
  Location: Cytoplasm
  Evidence for the pathway: by sequence model
